2-deoxy-D-ribose 1-phosphate degradation in Mycoplasma capricolum subsp. capricolum (strain California kid / ATCC 27343 / NCTC 10154)

Class: Carbohydrate degradation

Sub-pathway: D-glyceraldehyde 3-phosphate and acetaldehyde from 2-deoxy-alpha-D-ribose 1-phosphate
Step 2 of 2: Deoxyribose-phosphate aldolase, gene deoC (MCAP_0755), UniProt Q2SRA7, EC 4.1.2.4
  2-deoxy-D-ribose 5-phosphate = D-glyceraldehyde 3-phosphate + acetaldehyde [RHEA:12821]
  Location: Cytoplasm
  Evidence for the pathway: by sequence model
